acetyl-CoA:L-serine O-acetyltransferase
KEGG reaction R00586

Equation
L-Serine + Acetyl-CoA <=> O-Acetyl-L-serine + CoA

Compounds
- CoA (C00010, C21H36N7O16P3S)
- Acetyl-CoA (C00024, C23H38N7O17P3S)
- L-Serine (C00065, C3H7NO3)
- O-Acetyl-L-serine (C00979, C5H9NO4)

Substrate-product pairs
- CoA / Acetyl-CoA (RC00004)
- L-Serine / O-Acetyl-L-serine (RC00041)

Pathways
- Cysteine and methionine metabolism (map00270)
- Sulfur metabolism (map00920)
- Biosynthesis of various antibiotics (map00998)
- Metabolic pathways (map01100)
- Biosynthesis of secondary metabolites (map01110)
- Microbial metabolism in diverse environments (map01120)
- Carbon metabolism (map01200)
- Biosynthesis of amino acids (map01230)

Modules
- Cysteine biosynthesis, serine => cysteine (M00021)
- Cycloserine biosynthesis, arginine/serine => cycloserine (M00785)

Enzymes
- serine O-acetyltransferase (EC 2.3.1.30)

Orthologs
- serine O-acetyltransferase (cysE, K00640): Arabidopsis SERAT2;1, ATSERAT3;1, SERAT2;2, SERAT3;2, SERAT1;1; E. coli cysE
- serine/homoserine O-acetyltransferase (dcsE, K19726)
- serine O-acetyltransferase (cysE, K23304)

Cross-references
- RHEA: 24563
